Reaction: 2 oxidized [2Fe-2S]-[ferredoxin] + 5-hexynoyl-[ACP] + 2 H2O = 2 reduced [2Fe-2S]-[ferredoxin] + 5-hexenoyl-[ACP] + O2
Not balanced or not checked.

The same reaction in each source database:
- Rhea: 5-hexenoyl-[ACP] + 2 reduced [2Fe-2S]-[ferredoxin] + O2 + 2 H(+) = 5-hexynoyl-[ACP] + 2 oxidized [2Fe-2S]-[ferredoxin] + 2 H2O

Names: hex-5-enoyl-[acyl-carrier protein] acetylenase
EC numbers: 1.14.19.40 (hex-5-enoyl-[acyl-carrier protein] acetylenase)
Source identifiers: Rhea 46568
MetaNetX MNXR168905
